# MalR regulon

Organism: Novosphingobium aromaticivorans DSM 12444
Source: RegPrecise 3
Regulator type: Transcription factor
Size: 6 genes in 2 operons
Method: comparative genomics reconstruction; positions are relative to the first gene's start codon

Regulated operons:
- malR. Site: TATGGCATACGTATACTATG at -206 (score 5.5). Genes: malR (Saro_1887): Transcriptional regulator of maltose utilization, LacI family.
- omp(Mal)-thl-malY-malZ-malX. Site: CATAGTATACGTATGCCATA at -146 (score 4.7). Genes: omp(Mal) (Saro_1888): Predicted maltose-specific TonB-dependent receptor; thl (Saro_1889): tryptophan halogenase, putative; malY (Saro_1890): Maltodextrin glucosidase (EC 3.2.1.20); malZ (Saro_1891): Maltodextrin glucosidase (EC 3.2.1.20); malX (Saro_1892): Maltodextrin glucosidase (EC 3.2.1.20).

Biological process: Maltose utilization
Effector: Maltose
Regulator family: LacI
Regulator locus tag: Saro_1887
Regulog: MalR - Sphingomonadales
